Source: MetaCrop pathway diagram (crop plants)
Compartment: plastid

Processes:
1. D-glucose 6-phosphate + NADP+ <=> NADPH + 6-phospho-D-glucono-1,5-lactone
   catalysed by: glucose-6-phosphate dehydrogenase (NADP(+)) (EC 1.1.1.49)
2. 6-phospho-D-glucono-1,5-lactone => 6-phospho-D-gluconate
   catalysed by: 6-phosphogluconolactonase (EC 3.1.1.31)
3. 6-phospho-D-gluconate + NADP+ => NADPH + CO2 + D-ribulose 5-phosphate
   catalysed by: phosphogluconate dehydrogenase (NADP(+)-dependent, decarboxylating) (EC 1.1.1.44)
4. D-ribulose 5-phosphate <=> D-xylulose 5-phosphate
   catalysed by: ribulose-phosphate 3-epimerase (EC 5.1.3.1)
5. D-erythrose 4-phosphate + D-xylulose 5-phosphate <=> D-fructose 6-phosphate + D-glyceraldehyde 3-phosphate
   catalysed by: transketolase (EC 2.2.1.1)
6. D-fructose 6-phosphate <=> D-glucose 6-phosphate
   catalysed by: glucose-6-phosphate isomerase (EC 5.3.1.9)
7. D-erythrose 4-phosphate + D-fructose 6-phosphate <=> D-sedoheptulose 7-phosphate + D-glyceraldehyde 3-phosphate
   catalysed by: transaldolase (EC 2.2.1.2)
8. D-ribulose 5-phosphate <=> D-ribose 5-phosphate
   catalysed by: ribose-5-phosphate isomerase (EC 5.3.1.6)
9. D-ribose 5-phosphate + D-xylulose 5-phosphate <=> D-sedoheptulose 7-phosphate + D-glyceraldehyde 3-phosphate
   catalysed by: transketolase (EC 2.2.1.1)
10. ATP + D-ribose 5-phosphate <=> AMP + PRPP
   catalysed by: ribose-phosphate diphosphokinase (EC 2.7.6.1)

The pathway described above is: Pentose phosphate pathway
